Pathway figure: TOR-dependent and -independent regulatory pathways for autophagy in plants
Paper: Dynamics of Autophagosome Formation. Junmarie Soto-Burgos, et al. Plant Physiol. 2018 Jan;176(1):219-229. PMC5761814, F2

Caption: TOR-dependent and -independent regulatory pathways for autophagy in plants. Autophagy can be activated by abiotic stress, including osmotic, nutrient, salt, oxidative, and ER stress. This activation can be regulated in a TOR-dependent or -independent manner. A, Upon osmotic, nutrient, or salt stress, the SnRK1 complex can inhibit TOR, leading to activation of the ATG1 complex or deactivation of S6K and Tap46, in turn activating autophagy. SnRK1 can also activate the ATG1 complex by phosphorylation of ATG1, leading to activation of autophagy. B, Upon oxidative or ER stress, SnRK1 activates the ATG1 complex, leading to the activation of autophagy. Upon ER stress, unfolded proteins accumulate and activate IRE1b, leading to autophagy. Ovals represent kinase complexes, hexagons represent TOR targets, and octagons represent components of the ER stress response pathway.
